Reaction: diphosphate [side 1] + (9Z)-octadecenoyl-CoA [side 1] + AMP [side 1] = (9Z)-octadecenoate [side 2] + ATP [side 1] + CoA [side 1]
Mass and charge balanced. Transport between compartments.
Compounds:
- diphosphate (MNXM11; chebi:33019), HO7P2, charge -3, SMILES [H]OP(=O)([O-])OP(=O)([O-])[O-]
- (9Z)-octadecenoyl-CoA (MNXM1364155; chebi:57387), C39H64N7O17P3S, charge -4, SMILES CCCCCCCC/C=C\CCCCCCCC(=O)SCCNC(=O)CCNC(=O)[C@H](O)C(C)(C)COP(=O)([O-])OP(=O)([O-])OC[C@H]1O[C@@H](N2C=NC3=C2N=CN=C3N)[C@H](O)[C@@H]1OP(=O)([O-])[O-]
- AMP (MNXM728294; chebi:456215), C10H12N5O7P, charge -2, SMILES NC1=NC=NC2=C1N=CN2[C@@H]1O[C@H](COP(=O)([O-])[O-])[C@@H](O)[C@H]1O
- (9Z)-octadecenoate (MNXM1364393; chebi:30823), C18H33O2, charge -1, SMILES CCCCCCCC/C=C\CCCCCCCC(=O)[O-]
- ATP (MNXM3; chebi:30616), C10H12N5O13P3, charge -4, SMILES NC1=NC=NC2=C1N=CN2[C@@H]1O[C@H](COP(=O)([O-])OP(=O)([O-])OP(=O)([O-])[O-])[C@@H](O)[C@H]1O
- CoA (MNXM727276; chebi:57287), C21H32N7O16P3S, charge -4, SMILES CC(C)(COP(=O)([O-])OP(=O)([O-])OC[C@H]1O[C@@H](N2C=NC3=C2N=CN=C3N)[C@H](O)[C@@H]1OP(=O)([O-])[O-])[C@@H](O)C(=O)NCCC(=O)NCCS

The same reaction in each source database:
- BiGG: AMP C10H12N5O7P [cytosol] + Octadecenoyl-CoA (n-C18:1CoA) [cytosol] + Diphosphate [cytosol] = ATP C10H12N5O13P3 [cytosol] + Coenzyme A [cytosol] + Octadecenoate (n-C18:1) [extracellular]
- VMH: ATP [cytosol] + Coenzyme A [cytosol] + octadecenoate (n-C18:1) [extracellular] => AMP [cytosol] + Diphosphate [cytosol] + Octadecenoyl-CoA (n-C18:1CoA) [cytosol]

Names: Uptake of octadecenoate by the enterocytes

Source identifiers: BiGG OLEICFATPtc, VMH OLEICFATPtc
MetaNetX MNXR102175
